Text mining of the figure suggests these Homo sapiens genes: SGK1, GHR, IGF1R, IGF1

Caption: Role of GH/IGF-1, aldosterone, and cortisol in renal collecting ducts. GH binding to GHR triggers activation of the STAT5 pathway, leading to transcriptional activation of GH target genes and increased expression of ENaC. IGF-1 can be synthesized locally or captured from the circulation, bound to IGF-1R, and activated via PI3K-dependent SGK1. SGK1, phosphorylating Nedd4/2, can inhibit its transport and degradation of ENaC. These two hormones act in concert and together regulate epithelial sodium transport. Aldosterone regulates ENaC by forming a dimer with MR to enter the nucleus and promote the expression of SGK1 and ENaC. The mineralocorticoid effect of cortisol is affected by 11β-HSD2, which converts cortisol to an inactive form and protects MR from activation by cortisol. Red lines indicate inhibition by phosphorylation or ubiquitination, and black lines indicate material movement or change to a phosphorylated state. GH, growth hormone; GHR, growth hormone receptor; IGF-1, insulin-like growth factor 1; IGF-1R, insulin-like growth factor 1 receptor; STAT5,signal transducer and activator of transcription 5; PI3K, phosphoinositide 3-kinase; SGK1, serum/Glucocorticoid regulated kinase 1; Nedd4-2, neural precursor cell expressed, developmentally down-regulated 4-2; ENaC, epithelial Na+ channel; A, aldosterone; C, cortisol; MR, mineralocorticoid receptor; 11β-HSD2, 11β-hydroxysteroid dehydrogenase 2; P, phosphorylated
Paper: Effect of Pituitary-Target Gland Axis on RAAS in the Context of COVID-19. Baofeng Wu, et al. Int J Med Sci. 2025;22(13). PMC12375137, F6
Pathway figure: GH/IGF-1, aldosterone, and cortisol in renal collecting ducts
